Organism: Homo sapiens

Regulation collected from pathway and interaction resources:
1. Binding partners, no direction known: AMOTL2 [HuRI, IntAct; PMID 31515488, 32296183]; GSTM2 [HINT, HuRI, IntAct; PMID 33961781, 32296183]; GSTM3 [HINT, HuRI, IntAct; PMID 33961781, 31515488, 32296183]; GSTM4 [HINT, HuRI, IntAct; PMID 33961781, 32296183]; [this gene product] [HuRI, IntAct; PMID 25416956, 32296183]

Intercellular roles and location: intracellular

Target: GSTM5
Identifier: P46439
Protein name: Glutathione S-transferase Mu 5